orsellinate carboxy-lyase
KEGG reaction R02831

Equation
Orsellinate <=> Orcinol + CO2

Compounds
  CO2 (C00011, CO2)
  Orcinol (C00727, C7H8O2)
  Orsellinate (C01839, C8H8O4)

Substrate-product pairs
  Orcinol / Orsellinate (RC00569)

Enzymes
  orsellinate decarboxylase (EC 4.1.1.58)

Cross-references
  RHEA: 16736
